Ortholog: poliovirus receptor-related 4
KEGG ortholog K06593
Symbol: NECTIN4, PVRL4

[Pathways]
  Virion - Ebolavirus, Lyssavirus and Morbillivirus (map03265)
  IgSF CAM signaling (map04517)
  Adherens junction (map04520)

[Diseases]
  Ectodermal dysplasia-syndactyly syndrome (H00647)

[Functional classification]
  KEGG Orthology (KO) > Brite Hierarchies > Protein families: signaling and cellular processes > Cell adhesion molecules
  Cell adhesion molecules > Immunoglobulin superfamily > Nectin family

[Genes in model organisms]
  Homo sapiens (human): NECTIN4
  Mus musculus (house mouse): Nectin4
  Rattus norvegicus (rat): Nectin4
  Danio rerio (zebrafish): nectin4a, nectin4b

[References]
  Irie K et al. Roles and modes of action of nectins in cell-cell adhesion. Semin Cell Dev Biol 15:643-56 (2004) doi:10.1016/j.semcdb.2004.09.002
  Takai Y et al. Nectins and nectin-like molecules: roles in cell adhesion, migration, and polarization. Cancer Sci 94:655-67 (2003) doi:10.1111/j.1349-7006.2003.tb01499.x
